Kinetic measurements of one enzymatic reaction
Pseudomonas reinekei: aldose 1-dehydrogenase (EC 1.1.1.121).
  - forward direction; rate law Michaelis-Menten; pH 8.1, 25 °C; Km(2-Deoxy-D-glucose) 0.0016 M, concentration(NAD+) 0.002 M

Reaction: NAD+ + 2-Deoxy-D-glucose <-> D-Aldonolactone + NADH (SABIO-RK)